NADH-ubiquinone oxidoreductase chain 5 (gene ND5, UniProt B1P092, BMDBP00294)

Organism: Bos taurus
Type: enzyme
General function: Energy production and conversion
Specific function: Core subunit of the mitochondrial membrane respiratory chain NADH dehydrogenase (Complex I) that is believed to belong to the minimal assembly required for catalysis. Complex I functions in the transfer of electrons from NADH to the respiratory chain. The immediate electron acceptor for the enzyme is believed to be ubiquinone.

Associated metabolites:
NAD; Ubiquinol; QH2; NADH; Ubiquinone; Ubiquinol-6